MNXR187920: 4-hydroxybenzoate brominase (decarboxylating)

Reaction: 2 H(+) (MNXM1) + 2,4-dibromophenol (MNXM34511) + O2 (MNXM735438) + NADPH (MNXM738702) + bromide (MNXM740736) = 2,4,6-tribromophenol (MNXM34484) + NADP(+) (MNXM5) + 2 H2O (WATER)
Mass and charge balanced.
Compounds:
- H(+) (MNXM1; mnx:PROTON), H, charge 1, SMILES [H+]
- 2,4-dibromophenol (MNXM34511; chebi:34238), C6H4Br2O, charge 0, SMILES OC1=C(Br)C=C(Br)C=C1
- O2 (MNXM735438; chebi:15379), O2, charge 0, SMILES O=O
- NADPH (MNXM738702; chebi:57783), C21H26N7O17P3, charge -4, SMILES NC(=O)C1=CN([C@@H]2O[C@H](COP(=O)([O-])OP(=O)([O-])OC[C@H]3O[C@@H](N4C=NC5=C4N=CN=C5N)[C@H](OP(=O)([O-])[O-])[C@@H]3O)[C@@H](O)[C@H]2O)C=CC1
- bromide (MNXM740736; chebi:15858), Br, charge -1, SMILES [Br-]
- 2,4,6-tribromophenol (MNXM34484; chebi:47696), C6H3Br3O, charge 0, SMILES OC1=C(Br)C=C(Br)C=C1Br
- NADP(+) (MNXM5; chebi:58349), C21H25N7O17P3, charge -3, SMILES NC(=O)C1=CC=C[N+]([C@@H]2O[C@H](COP(=O)([O-])OP(=O)([O-])OC[C@H]3O[C@@H](N4C=NC5=C4N=CN=C5N)[C@H](OP(=O)([O-])[O-])[C@@H]3O)[C@@H](O)[C@H]2O)=C1
- H2O (WATER; mnx:WATER), H2O, charge 0, SMILES [H]O[H]
EC numbers: 1.14.19.55 (4-hydroxybenzoate brominase (decarboxylating))

The same reaction in each source database:
- MetaCyc RXN-19104: 2,4-dibromophenol + bromide + dioxygen + NADPH + H+ => 2,4,6-tribromophenol + 2 H2O + NADP+
- ModelSEED rxn48302: NADPH + O2 + H+ + HBr + 2,4-Dibromophenol = 2 H2O + NADP + 2,4,6-Tribromophenol
